7-cyano-7-deazaguanine biosynthesis in Burkholderia mallei (strain NCTC 10247)

Class: Purine metabolism

Member: 7-cyano-7-deazaguanine synthase, gene queC (BMA10247_2363), UniProt A3MNQ3, EC 6.3.4.20
  7-carboxy-7-carbaguanine + NH4(+) + 2 ATP => 7-cyano-7-carbaguanine + 2 AMP + 2 diphosphate + 2 H(+) [RHEA:27982]
  7-carboxy-7-carbaguanine + ATP + H(+) => 7-carboxyadenylyl-7-carbaguanine + diphosphate [RHEA:85175]
  7-carboxyadenylyl-7-carbaguanine + NH4(+) => 7-amido-7-carbaguanine + AMP + 2 H(+) [RHEA:85179]
  7-amido-7-carbaguanine + ATP => 7-iminomethyladenylyl-7-carbaguanine + diphosphate [RHEA:85183]
  7-iminomethyladenylyl-7-carbaguanine => 7-cyano-7-carbaguanine + AMP + H(+) [RHEA:85187]
  Cofactors: Zn(2+)
  Evidence for the pathway: by sequence model
